Reaction: H2O + O2 + D-Leucine <-> NH3 + H2O2 + 4-Methyl-2-oxopentanoate (SABIO-RK)

Cyprinus carpio: D-amino-acid oxidase (EC 1.4.3.3), Q6TGN2. Source: Catalytic and structural characteristics of carp hepatopancreas D-amino acid oxidase expressed in Escherichia coli (PMID 15694590).
  - D-Leucine + H2O + O2 => H2O2 + 4-Methyl-2-oxopentanoate + NH3; tissue hepatopancreas; rate law Michaelis-Menten; recombinant; pH 8, 37 °C; Km(D-Leucine) 0.0065 M, Vmax 0.002983 mol s^-1 g^-1, kcat/Km(D-Leucine) 1.79e+04 M^-1 s^-1, kcat 116 s^-1